Reaction catalysed:
- cytidine(32) in tRNA(Thr) + S-adenosyl-L-methionine = N(3)-methylcytidine(32) in tRNA(Thr) + S-adenosyl-L-homocysteine + H(+)
- cytidine(32) in tRNA(Ser) + S-adenosyl-L-methionine = N(3)-methylcytidine(32) in tRNA(Ser) + S-adenosyl-L-homocysteine + H(+)
Rhea reactions: cytidine(32) in tRNA(Ser) + S-adenosyl-L-methionine = N(3)-methylcytidine(32) in tRNA(Ser) + S-adenosyl-L-homocysteine + H(+) (RHEA:50956); cytidine(32) in tRNA(Thr) + S-adenosyl-L-methionine = N(3)-methylcytidine(32) in tRNA(Thr) + S-adenosyl-L-homocysteine + H(+) (RHEA:50960)

Swiss-Prot proteins (1 in 1 organisms):
- Saccharomyces cerevisiae (strain ATCC 204508 / S288c) (Baker's yeast): ABP140 (Q08641)

This is EC 2.1.1.268, tRNA(Thr) (cytosine(32)-N(3))-methyltransferase.
Class: Transferases (EC 2.-.-.-) > Transferring one-carbon groups (EC 2.1.-.-) > Methyltransferases (EC 2.1.1.-)
Comments:
- The enzyme from Saccharomyces cerevisiae specifically methylates cytosine(32) in tRNA(Thr) and in tRNA(Ser).
